FOXP4
Organism: Homo sapiens
Identifier: Q8IVH2
Protein name: Forkhead box protein P4

Regulation collected from pathway and interaction resources:
1. MYC (Myc proto-oncogene protein) inhibits FOXP4 [SPIKE; PMID 17093053]
2. FOXP3 (Forkhead box protein P3) regulates transcription of FOXP4 [HTRIdb; PMID 20554955]
3. hsa-miR-4651 targets the mRNA of FOXP4 [miRTarBase; PMID 32436934]
4. hsa-miR-491 targets the mRNA of FOXP4 [miRTarBase; PMID 33936279]
5. Binding partners, no direction known: FOXP1 [HPRD, IntAct, SPIKE; PMID 14701752, 25027557]; FOXP2 [HINT, HPRD, IntAct; PMID 19907493, 25027557, 33961781, 14701752]

Intercellular roles and location: intracellular